dihydroclavaminate,2-oxoglutarate:oxygen oxidoreductase (desaturating)
KEGG reaction R05469

Equation:
Dihydroclavaminic acid + Oxygen + 2-Oxoglutarate <=> Clavaminic acid + Succinate + CO2 + H2O

Compounds:
H2O (C00001, H2O)
Oxygen (C00007, O2)
CO2 (C00011, CO2)
2-Oxoglutarate (C00026, C5H6O5)
Succinate (C00042, C4H6O4)
Dihydroclavaminic acid (C06659, C8H12N2O4)
Clavaminic acid (C06660, C8H10N2O4)

Pathways:
Clavulanic acid biosynthesis (map00331)
Metabolic pathways (map01100)
Biosynthesis of secondary metabolites (map01110)

Modules:
Clavaminate biosynthesis, arginine + glyceraldehyde-3P => clavaminate (M00674)

Enzymes:
clavaminate synthase (EC 1.14.11.21)

Orthologs:
clavaminate synthase (cs, K12675)

Comment:
Reaction class
RC01391  C06659_C06660

References:
McGowan SJ et al. Bacterial production of carbapenems and clavams: evolution of beta-lactam antibiotic pathways. Trends Microbiol 6:203-8 (1998) PMID:9614345
